Reaction: peptidyl-glutamate 4-carboxylase (menaquinone-epoxidizing)
KEGG reaction R09991

Equation:
2,3-Epoxymenaquinone + Gla protein + H2O <=> Menaquinol + Gla protein precursor + CO2 + Oxygen

Compounds:
  H2O (C00001, H2O)
  Oxygen (C00007, O2)
  CO2 (C00011, CO2)
  Menaquinol (C05819, C16H18O2(C5H8)n)
  Gla protein (C06246, C7H8N2O6R2)
  Gla protein precursor (C06247, C6H8N2O4R2)
  2,3-Epoxymenaquinone (C20265, C16H16O3(C5H8)n)

Substrate-product pairs:
  Menaquinol / 2,3-Epoxymenaquinone (RC01278)
  Gla protein / Gla protein precursor (RC02133)

Pathways:
  Ubiquinone and other terpenoid-quinone biosynthesis (map00130)
  Metabolic pathways (map01100)
  Biosynthesis of secondary metabolites (map01110)
  Biosynthesis of cofactors (map01240)

Enzymes:
  peptidyl-glutamate 4-carboxylase (EC 4.1.1.90)

Orthologs:
  vitamin K-dependent gamma-carboxylase (GGCX, K10106): human GGCX
